Pathway figure: MTOR signal pathway in autism spectrum disorders
Paper: Reversing autism by targeting downstream mTOR signaling. Hansen Wang, et al. Front Cell Neurosci. 2013;7:28. PMC3607786, F1
Text mining of the figure suggests these Homo sapiens genes: RYK, PTEN, TSC1, RHEB, TSC2, EIF4E
Text mining of the figure suggests these Mus musculus genes: Ryk, ras, Pten, Tsc1, Rheb, Tsc2, Eif4e, Mtor

Caption: The mTOR signal pathway in autism spectrum disorders. The mTOR pathway integrates inputs from different sources, such as NMDAR, mGluR, and RYK. Activation of mTORC1 promotes the formation of the eIF4F initiation complex. Mutations in TSC1/2, NF1, and PTEN, or loss of FMRP due to mutations of the FMR1gene, cause hyperactivity of mTORC1–eIF4E pathway and lead to syndromic ASDs. 4E-BP2 inhibits translation by competing with eIF4G for eIF4E binding. Gkogkas et al. demonstrated that removal of 4E-BP2 or overexpression of eIF4E enhances cap-dependent translation. The increased translation of NLGNs causes increased synaptic E/I ratio, which may eventually lead to ASD phenotypes. Abbreviations: Akt, also known as PKB, protein kinase B; ASD, autism spectrum disorder; 4E-BP2, eIF4E-binding protein 2; E/I, excitation/inhibiton; ERK, extracellular signal regulated kinase; FMRP, fragile X mental retardation protein; MEK, mitogen-activated protein/ERK kinase; mGluR, metabotropic glutamate receptor; mTOR, mammalian target of rapamycin; mTORC1, mTOR complex 1; NF1, neurofibromatosis 1; NLGN, neuroligin; NMDAR, NMDA receptor; PDK, phosphoinositide dependent kinase; PI3K, phosphoinositide-3 kinase; PTEN, Phosphatase and tensin homolog; Raptor, regulatory associated protein of mTOR; Rheb, Ras homolog enriched in brain; RYK, receptor-like tyrosine kinase; S6K1, p70 ribosomal S6 kinase 1; TSC, tuberous sclerosis complex.
